isoavenastenone (cpd46438) in ModelSEED biochemistry

formula C29H46O, charge 0, mass 410.682; SMILES C/C=C(\CC[C@@H](C)[C@H]1CC[C@H]2C3=CC[C@H]4CC(=O)CC[C@]4(C)[C@H]3CC[C@]12C)C(C)C; InChIKey XHRPJMCAEXVFFM-PHLKIBQGSA-N

Synonyms: 5alpha-stigmasta-7,E-24(28)-dien-3-one; stigmasta-7,24(28)-dien-3-one, (5alpha,24E)-

MetaCyc CPD-24183

Formed in:
- NAD + (24E)-4alpha-carboxy-stigmasta-7,24(241)-dien-3beta-ol <=> NADH + CO2 + isoavenastenone (rxn59526)
- NADP + isoavenasterol <=> NADPH + H+ + isoavenastenone (rxn60290)